Classical and lectin pathway C3 convertase complex C4b2a-B
Organism: Mus musculus
Complex Portal accession: CPX-6198
Also called: Classical and lectin pathway C3 convertase complex C4b2b; Classical and lectin pathway C3 convertase complex C4bC2b-B; Classical and lectin pathway C3 convertase complex C4b2b-B; Classical and lectin pathway C3 convertase complex C4bC2b; Classical and lectin pathway C3 convertase complex C4bC2a
Assembly: Heterotetramer

A serine-type endopeptidase complex of the lectin and classical pathway of complement activation of the innate immune system. Cleaves Complement C3 precursor (P01027) into anaphylatoxin C3A (P01027-PRO_0000005920) and nascent convertase core-component C3b (CPX-988). Components are cleaved by the C1s component of Complement C1 complex (CPX-4984, CPX-4985) of the classical pathway or lectins of the lectin pathway. Binds to pathogen cells via its reactive thioester moiety. Can also act as C5 convertase by cleaving Complement C5 precursor (P06684) into anaphylatoxin C5A (P06684-PRO_0000005994) and C5b (P06684-PRO_0000005991, P06684-PRO_0000005995) but with low efficiency. Acts as an opsonin and interacts with glycoproteins and carbohydrates on pathogenic or apoptotic target cell surfaces through its reactive thioester moiety. Opsonization of target cells leads to enhanced phagocytosis, lysis of target cells via membrane attack complex (CPX-6159) assembly, clearance of antibody-antigen complexes and up-regulation of the adaptive response.

Properties: Complement precursor C4b (P01029) is cleaved by the C1s component of Complement C1 (CPX-4984, CPX-4985) or lectins into the anaphylatoxin C4a (P01029-PRO_0000005976) and the alpha, beta and gamma chains that form subunit C4b. C4b rapidly attaches to the pathogen surface via a reactive thioester bond. Complement precursor C2 (P21180) then binds to the C4b fragment and is also cleaved by C1s or lectins to form the C3 convertase.

Gene Ontology: serine-type endopeptidase activity (GO:0004252); complement activation (GO:0006956); extrinsic component of plasma membrane (GO:0019897); positive regulation of immune response (GO:0050778); positive regulation of opsonization (GO:1903028); classical-complement-pathway C3/C5 convertase complex (GO:0005601)

Components:
- C4b processed chain (Complement C4-B, UniProt P01029-PRO_0000005973), 1 copy
- C4b processed chain (Complement C4-B, UniProt P01029-PRO_0000005975), 1 copy
- C4b processed chain (Complement C4-B, UniProt P01029-PRO_0000005978), 1 copy
- C2 processed chain (Complement C2, UniProt P21180-PRO_0000027615), 1 copy

EC: 3.4.21.43
Evidence: biological system reconstruction evidence based on inference from background scientific knowledge used in manual assertion (ECO:0005547)
References: PMID 19783065, PMID 2898251, PMID 19302245, PMID 12440962, PMID 6906228, PMID 26489954, PMID 12878586